One lipid class (a kind of Glycerophosphoserines), from SwissLipids.
SMILES: [NH3+][C@@H](COP([O-])(=O)OCC(CO[*])O[*])C([O-])=O

Name of this entry: Monoacylglycero-3-phospho-L-serine.